Pathway: L-tryptophan biosynthesis
Organism: Pelotomaculum thermopropionicum (strain DSM 13744 / JCM 10971 / SI)

Class: Amino-acid biosynthesis

Sub-pathway: L-tryptophan from chorismate
Step 2 of 5: Anthranilate phosphoribosyltransferase, gene trpD (PTH_1626), UniProt A5D1S5, EC 2.4.2.18
  N-(5-phospho-beta-D-ribosyl)anthranilate + diphosphate = 5-phospho-alpha-D-ribose 1-diphosphate + anthranilate [RHEA:11768]
  Cofactors: Mg(2+)
  Function: Catalyzes the transfer of the phosphoribosyl group of 5-phosphorylribose-1-pyrophosphate (PRPP) to anthranilate to yield N-(5'-phosphoribosyl)-anthranilate (PRA).
  Evidence for the pathway: by sequence model
